Pathway figure: Model for Id1 regulation of melanocyte growth and melanoma development
Paper: Id1 Delays Senescence of Primary Human Melanocytes. Staci D. Cummings, et al. Mol Carcinog. ;47(9):653-659. PMC4066980, Figure 4
Automatic matches of the figure's words to Homo sapiens gene names (unchecked): ID1, BRAF, NOP16

Caption: Model for Id1 regulation of melanocyte growth and melanoma development. Normal epidermal melanocytes reside at the basement membrane and are slowly proliferating. They possess a wild-type p16/INK4a gene without significant p16/INK4a expression, and wild-type BRAF kinase. Melanocytes within benign nevi frequently possess mutant BRAF kinase which promotes cellular growth; however, cellular growth arrest (senescence) is achieved through an intact p16/INK4a gene and upregulated expression in nevomelanocytes with associated cell cycle inhibition. Dysplastic nevi possess partial loss of p16/INK4a expression/function (genetic or epigenetic loss through mutational changes in the gene encoding p16/INK4a or methylation of the p16 promoter) in conjunction with BRAF mutations leading to a proliferative lesion with eventual growth arrest induced by either residual functional p16/INK4a or p53 and associated effectors. Radial growth phase (RGP) melanomas possess mutant BRAF and associated proliferative changes in conjunction more extensive loss of p16/INK4a expression via genetic/epigenetic changes and additional reversible loss through promoter repression by Id1. Additional cell cycling achieved through loss of p16/INK4a function promotes further genetic changes and results in radial growth lesions (p53 pathway is likely to be involved here despite wildtype p53 expression in these tumors). Since Id1 regulation of p16/INK4a is transcriptional and not associated with distinctive genetic events, this stage may be functionally reversible through targeted disruption of Id1 function. Vertical growth phase tumors possess even more extensive loss of functional p16/INK4a through genetic/epigenetic silencing. Id1 expression is lost since p16/INK4a silencing is now propogated via genetic/epigenetic changes and Id1 functions would therefore be redundant. BRAF activity remains high in these tumors and proliferation induced by active BRAF kinase promotes additional genetic changes that promote tumor invasion into the dermis. [Color figure can be viewed in the online issue, which is available at www.interscience.wiley.com.]
